One subsystem of OptFlux repository model iTT548, a genome-scale metabolic model of an organism that the file does not name: 5 reactions and 6 genes.

reaction | equation | compartment | EC | gene rule | PMID
isocitrate glyoxylate-lyase (succinate-forming) | Isocitrate -> Succinate + Glyoxylate | cytoplasm | 4.1.3.1 | TTC1485 | -
4-hydroxy-2-oxoglutarate glyoxylate-lyase (pyruvate-forming) | 4-Hydroxy-2-oxoglutarate <-> Pyruvate + Glyoxylate | cytoplasm | 4.1.3.16 | TT_P0030 | -
Glycolate:NAD+ oxidoreductase | Hydron + Nicotinamide adenine dinucleotide (NADH) + Glyoxylate -> Nicotinamide adenine dinucleotide (NAD) + Glycolate | cytoplasm | 1.1.1.26 | TTC0431 | -
Glycolate:oxygen 2-oxidoreductase | Oxygen + Glycolate -> Glyoxylate + Hydrogen peroxide | cytoplasm | 1.1.3.15 | TTC0129 or TTC0443 | -
2-Phosphoglycolate phosphohydrolase | H2O + 2-Phosphoglycolate -> Orthophosphate + Glycolate | cytoplasm | 3.1.3.18 | TTC1471 | -

Subsystem: Glyoxylate and dicarboxylate metabolism